Curated chemical-gene interactions, Comparative Toxicogenomics Database
Organism: organism not stated

The compound binds to protein:
- GRIN2B (PMID 22050212)

The compound results in decreased activity of protein:
- GRIN2B (PMID 19776659)

Interactions in context:
- the compound binds to and results in decreased activity of GRIN1 protein (PMID 22713680)
- 2-(4-benzylpiperidin-1-yl)-1-(6-hydroxy-1H-indol-3-yl)ethanone inhibits the reaction [the compound binds to GRIN2B protein] (PMID 22050212)
- the compound binds to and results in decreased activity of GRIN2B protein (PMID 15140647, 19474322, 21182900)

Compound: ifenprodil (MeSH C010739)
